ITGA7 (integrin, alpha 7)
Signalling relations curated in SPIKE. Organism: Homo sapiens.

Member of: Integrin, alpha/beta1 (complex); Integrins, alpha (family)
Interacts with: FHL2 (IP) [PMID 10906324, 16713569]